Pathway: heme O biosynthesis
Organism: Roseiflexus castenholzii (strain DSM 13941 / HLO8)

Class: Porphyrin-containing compound metabolism

Sub-pathway: heme O from protoheme
Step 1 of 1: Protoheme IX farnesyltransferase, gene ctaB (Rcas_4304), UniProt A7NRY4, EC 2.5.1.141
  heme b + (2E,6E)-farnesyl diphosphate + H2O = Fe(II)-heme o + diphosphate [RHEA:28070]
  Location: Cell membrane; Multi-pass membrane protein
  Function: Converts heme B (protoheme IX) to heme O by substitution of the vinyl group on carbon 2 of heme B porphyrin ring with a hydroxyethyl farnesyl side group.
